Curated chemical-gene interactions, Comparative Toxicogenomics Database
Organism: Mus musculus

Interactions in context:
- the compound analog inhibits the reaction [lipopolysaccharide, Escherichia coli O111 B4 results in increased expression of JUN protein] (PMID 25843058)
- the compound analog inhibits the reaction [lipopolysaccharide, Escherichia coli O111 B4 results in increased expression of NOS2 mRNA] (PMID 25843058)
- the compound analog inhibits the reaction [lipopolysaccharide, Escherichia coli O111 B4 results in increased expression of PTGS2 mRNA] (PMID 25843058)

Compound: feruloyltyramine (MeSH C074004)
